Type: complex
Organism: Homo sapiens

Targets:
- [this complex] up-regulates the activity of Membrane_fusion (phenotype) (indirect). PMID 23217709

Regulator: STX17-VAMP8 SNARE complex
Identifier: SIGNOR-C551
Members: SNAP29, STX17, VAMP8